Curated chemical-gene interactions, Comparative Toxicogenomics Database (part 4 of 11)
Organism: Homo sapiens

- the compound promotes the reaction [RELA protein binds to FASLG promoter] (PMID 24899502)
- the compound promotes the reaction [SP1 protein binds to FASLG promoter] (PMID 24899502)
- 5,7-dihydroxy-6-methoxy-2-phenylchromen-4-one inhibits the reaction [the compound results in increased expression of FASN protein] (PMID 29476730)
- [artenimol co-treated with NR1H4 protein] inhibits the reaction [the compound results in increased expression of FASN mRNA] (PMID 27939985)
- [artenimol co-treated with NR1H4 protein] inhibits the reaction [the compound results in increased expression of FASN protein] (PMID 27939985)
- artenimol inhibits the reaction [the compound results in increased expression of FASN mRNA] (PMID 27939985)
- artenimol inhibits the reaction [the compound results in increased expression of FASN protein] (PMID 27939985)
- HIF1A protein inhibits the reaction [5,7-dihydroxy-6-methoxy-2-phenylchromen-4-one inhibits the reaction [the compound results in increased expression of FASN protein]] (PMID 29476730)
- NR1H4 protein inhibits the reaction [the compound results in increased expression of FASN mRNA] (PMID 27939985)
- NR1H4 protein inhibits the reaction [the compound results in increased expression of FASN protein] (PMID 27939985)
- obeticholic acid inhibits the reaction [the compound results in increased expression of FASN protein] (PMID 27939985)
- [the compound co-treated with Folic Acid] results in increased expression of FAXDC2 mRNA (PMID 23378141)
- [[Gasoline co-treated with the compound] results in increased abundance of [Particulate Matter co-treated with Polycyclic Aromatic Hydrocarbons]] which results in increased expression of FBXO2 mRNA (PMID 29432896)
- [[Gasoline co-treated with the compound] results in increased abundance of [Particulate Matter co-treated with Polycyclic Aromatic Hydrocarbons]] which results in decreased expression of FDFT1 mRNA (PMID 29432896)
- [2-methyl-2H-pyrazole-3-carboxylic acid (2-methyl-4-o-tolylazophenyl)amide inhibits the reaction [the compound co-treated with Benzo(a)pyrene]] which results in increased expression of FECH mRNA (PMID 35412187)
- [the compound co-treated with Benzo(a)pyrene] results in increased expression of FECH mRNA (PMID 35412187)
- [[Gasoline co-treated with the compound] results in increased abundance of [Particulate Matter co-treated with Polycyclic Aromatic Hydrocarbons]] which results in increased expression of FEZ1 mRNA (PMID 29432896)
- [[Gasoline co-treated with the compound] results in increased abundance of [Particulate Matter co-treated with Polycyclic Aromatic Hydrocarbons]] which results in increased expression of FGFR3 mRNA (PMID 29432896)
- [[Gasoline co-treated with the compound] results in increased abundance of [Particulate Matter co-treated with Polycyclic Aromatic Hydrocarbons]] which results in increased expression of FLNA mRNA (PMID 29432896)
- [[Gasoline co-treated with the compound] results in increased abundance of [Particulate Matter co-treated with Polycyclic Aromatic Hydrocarbons]] which results in increased expression of FOS mRNA (PMID 29432896)
- [[Gasoline co-treated with the compound] results in increased abundance of [Particulate Matter co-treated with Polycyclic Aromatic Hydrocarbons]] which results in increased expression of FOSL1 mRNA (PMID 29432896)
- 3-(3,4-dimethoxyphenyl)propenoic acid inhibits the reaction [the compound results in decreased phosphorylation of FOXO1 protein] (PMID 29940154)
- [the compound co-treated with FOXO3 protein] results in increased expression of TNFSF10 mRNA (PMID 26470730)
- [the compound co-treated with FOXO3 protein] results in increased expression of TNFSF10 protein (PMID 26470730)
- [the compound co-treated with FOXO3 protein] results in increased susceptibility to TNFSF10 protein (PMID 26470730)
- the compound inhibits the reaction [FOXO3 protein results in increased expression of TNFRSF1B mRNA] (PMID 26470730)
- the compound promotes the reaction [FOXO3 protein binds to TNFSF10 promoter] (PMID 26470730)
- the compound promotes the reaction [FOXO3 protein modified form binds to TNFSF10 gene] (PMID 26470730)
- the compound promotes the reaction [FOXO3 protein results in increased expression of IL10 mRNA] (PMID 26470730)
- the compound promotes the reaction [FOXO3 protein results in increased expression of TNF mRNA] (PMID 26470730)
- the compound promotes the reaction [FOXO3 protein results in increased expression of TNFRSF8 mRNA] (PMID 26470730)
- the compound promotes the reaction [FOXO3 protein results in increased expression of TNFRSF9 mRNA] (PMID 26470730)
- [the compound results in increased phosphorylation of FOXO3 protein] promotes the reaction [FOXO3 protein modified form binds to TNFSF10 gene] (PMID 26470730)
- pyrazolanthrone inhibits the reaction [the compound results in increased phosphorylation of FOXO3 protein] (PMID 26470730)
- [[Gasoline co-treated with the compound] results in increased abundance of [Particulate Matter co-treated with Polycyclic Aromatic Hydrocarbons]] which results in increased expression of FST mRNA (PMID 29432896)
- [[Gasoline co-treated with the compound] results in increased abundance of [Particulate Matter co-treated with Polycyclic Aromatic Hydrocarbons]] which results in increased expression of FSTL1 mRNA (PMID 29432896)
- [the compound co-treated with Benzo(a)pyrene] results in increased expression of FTH1 mRNA (PMID 35412187)
- PINK1 protein inhibits the reaction [the compound results in decreased expression of FTH1 protein] (PMID 35595033)
- PRKN protein inhibits the reaction [the compound results in decreased expression of FTH1 protein] (PMID 35595033)
- Silybin inhibits the reaction [the compound results in decreased expression of FTH1 mRNA] (PMID 35595033)
- Silybin inhibits the reaction [the compound results in decreased expression of FTH1 protein] (PMID 35595033)
- HBEGF protein inhibits the reaction [the compound results in increased expression of FUT4 protein] (PMID 19919524)
- 4-hydroxy-2-nonenal affects the reaction [the compound affects the expression of FXN protein] (PMID 33017621)
- Acetylcysteine affects the reaction [the compound affects the expression of FXN protein] (PMID 33017621)
- [[Gasoline co-treated with the compound] results in increased abundance of [Particulate Matter co-treated with Polycyclic Aromatic Hydrocarbons]] which results in decreased expression of FXR1 mRNA (PMID 29432896)
- sodium arsenite promotes the reaction [the compound results in increased phosphorylation of FYN protein] (PMID 18182400)
- [[Gasoline co-treated with the compound] results in increased abundance of [Particulate Matter co-treated with Polycyclic Aromatic Hydrocarbons]] which results in increased expression of G6PC3 mRNA (PMID 29432896)
- [Folic Acid co-treated with the compound] results in decreased expression of GAD2 mRNA (PMID 25566775)
- [[Gasoline co-treated with the compound] results in increased abundance of [Particulate Matter co-treated with Polycyclic Aromatic Hydrocarbons]] which results in increased expression of GADD45A mRNA (PMID 29432896)
- [the compound co-treated with Folic Acid] results in decreased expression of GAL mRNA (PMID 23378141)
- NFATC4 protein affects the reaction [the compound results in increased expression of GAL protein] (PMID 34192554)
- [[Gasoline co-treated with the compound] results in increased abundance of [Particulate Matter co-treated with Polycyclic Aromatic Hydrocarbons]] which results in decreased expression of GAS1 mRNA (PMID 29432896)
- [[Gasoline co-treated with the compound] results in increased abundance of [Particulate Matter co-treated with Polycyclic Aromatic Hydrocarbons]] which results in increased expression of GAS6 mRNA (PMID 29432896)
- [[Gasoline co-treated with the compound] results in increased abundance of [Particulate Matter co-treated with Polycyclic Aromatic Hydrocarbons]] which results in increased expression of GATD1 mRNA (PMID 29432896)
- [the compound co-treated with Folic Acid] results in increased expression of GBE1 mRNA (PMID 23378141)
- [the compound co-treated with Folic Acid] results in increased expression of GCNT1 mRNA (PMID 23378141)
- [[Gasoline co-treated with the compound] results in increased abundance of [Particulate Matter co-treated with Polycyclic Aromatic Hydrocarbons]] which results in increased expression of GLDC mRNA (PMID 29432896)
- [the compound co-treated with Folic Acid] results in increased expression of GLDN mRNA (PMID 23378141)
- [[Gasoline co-treated with the compound] results in increased abundance of [Particulate Matter co-treated with Polycyclic Aromatic Hydrocarbons]] which results in increased expression of GLIPR1 mRNA (PMID 29432896)
- [[Gasoline co-treated with the compound] results in increased abundance of [Particulate Matter co-treated with Polycyclic Aromatic Hydrocarbons]] which results in decreased expression of GLIS3 mRNA (PMID 29432896)
- the compound promotes the reaction [Glycine Agents results in increased activity of GLRA1 protein] (PMID 10825391)
- [[Gasoline co-treated with the compound] results in increased abundance of [Particulate Matter co-treated with Polycyclic Aromatic Hydrocarbons]] which results in decreased expression of GLRX mRNA (PMID 29432896)
- [the compound co-treated with Folic Acid] results in decreased expression of GNG4 mRNA (PMID 23378141)
- [[Gasoline co-treated with the compound] results in increased abundance of [Particulate Matter co-treated with Polycyclic Aromatic Hydrocarbons]] which results in decreased expression of GOT1 mRNA (PMID 29432896)
- [[Gasoline co-treated with the compound] results in increased abundance of [Particulate Matter co-treated with Polycyclic Aromatic Hydrocarbons]] which results in increased expression of GPC1 mRNA (PMID 29432896)
- [the compound co-treated with Folic Acid] results in increased expression of GPCPD1 mRNA (PMID 23378141)
- [[Gasoline co-treated with the compound] results in increased abundance of [Particulate Matter co-treated with Polycyclic Aromatic Hydrocarbons]] which results in decreased expression of GPR162 mRNA (PMID 29432896)
- [[Gasoline co-treated with the compound] results in increased abundance of [Particulate Matter co-treated with Polycyclic Aromatic Hydrocarbons]] which results in increased expression of GPS2 mRNA (PMID 29432896)
- Arbutin inhibits the reaction [the compound results in increased expression of GPT protein] (PMID 34346143)
- artenimol inhibits the reaction [the compound results in increased activity of GPT protein] (PMID 27939985)
- artenimol promotes the reaction [NR1H4 protein inhibits the reaction [the compound results in increased activity of GPT protein]] (PMID 27939985)
- the compound results in increased activity of and results in increased secretion of GPT protein (PMID 35158046)
- Gallic Acid inhibits the reaction [the compound results in increased activity of GPT protein] (PMID 30853489)
- NFATC4 protein affects the reaction [the compound results in increased secretion of GPT protein] (PMID 34192554)
- NFE2L2 protein affects the reaction [Gallic Acid inhibits the reaction [the compound results in increased activity of GPT protein]] (PMID 30853489)
- NFE2L2 protein inhibits the reaction [the compound results in increased activity of GPT protein] (PMID 30853489)
- NR1H4 protein inhibits the reaction [the compound results in increased activity of GPT protein] (PMID 27939985)
- NR1H4 protein promotes the reaction [artenimol inhibits the reaction [the compound results in increased activity of GPT protein]] (PMID 27939985)
- Silybin inhibits the reaction [the compound results in increased activity of and results in increased secretion of GPT protein] (PMID 35158046)
- Silymarin inhibits the reaction [the compound results in increased expression of GPT protein] (PMID 34346143)
- [WNT3A protein co-treated with the compound] results in increased activity of GPT protein (PMID 30976847)
- [[Gasoline co-treated with the compound] results in increased abundance of [Particulate Matter co-treated with Polycyclic Aromatic Hydrocarbons]] which results in increased expression of GPT2 mRNA (PMID 29432896)
- [[Gasoline co-treated with the compound] results in increased abundance of [Particulate Matter co-treated with Polycyclic Aromatic Hydrocarbons]] which results in increased expression of GPX1P1 mRNA (PMID 29432896)
- [[Gasoline co-treated with the compound] results in increased abundance of [Particulate Matter co-treated with Polycyclic Aromatic Hydrocarbons]] which results in increased expression of GPX3 mRNA (PMID 29432896)
- NFE2L2 protein promotes the reaction [the compound results in increased expression of GPX3 mRNA] (PMID 23994065)
- NFE2L2 protein promotes the reaction [the compound results in increased expression of GPX3 protein] (PMID 23994065)
- [[Gasoline co-treated with the compound] results in increased abundance of [Particulate Matter co-treated with Polycyclic Aromatic Hydrocarbons]] which results in increased expression of GREM1 mRNA (PMID 29432896)
- Folic Acid inhibits the reaction [the compound results in increased expression of GSC mRNA] (PMID 23378141)
- [the compound co-treated with sodium arsenite] results in increased phosphorylation of GSK3B protein (PMID 26220687)
- the compound results in decreased activity of and affects the phosphorylation of GSK3B protein (PMID 26014148)
- GSTM1 gene mutant form affects the susceptibility to the compound (PMID 20171022)
- GSTM1 gene polymorphism affects the susceptibility to the compound (PMID 15932176)
- GSTT1 gene polymorphism affects the susceptibility to the compound (PMID 15932176)
- [[Gasoline co-treated with the compound] results in increased abundance of [Particulate Matter co-treated with Polycyclic Aromatic Hydrocarbons]] which results in decreased expression of GTF2H5 mRNA (PMID 29432896)
- [[Gasoline co-treated with the compound] results in increased abundance of [Particulate Matter co-treated with Polycyclic Aromatic Hydrocarbons]] which results in increased expression of GUK1 mRNA (PMID 29432896)
- [the compound co-treated with Folic Acid] results in decreased expression of H2AC11 mRNA (PMID 23378141)
- [the compound co-treated with Folic Acid] results in decreased expression of H2AC12 mRNA (PMID 23378141)
- [the compound co-treated with Folic Acid] results in decreased expression of H2AC13 mRNA (PMID 23378141)
- [[Gasoline co-treated with the compound] results in increased abundance of [Particulate Matter co-treated with Polycyclic Aromatic Hydrocarbons]] which results in increased expression of H2AJ mRNA (PMID 29432896)
- NFATC4 protein affects the reaction [the compound results in increased expression of H2AX mRNA] (PMID 34192554)
- NFATC4 protein affects the reaction [the compound results in increased expression of H2AX protein] (PMID 34192554)
- pterostilbene inhibits the reaction [the compound results in increased expression of H2AX protein modified form] (PMID 34405320)
- SESN2 protein promotes the reaction [pterostilbene inhibits the reaction [the compound results in decreased expression of H2AX protein modified form]] (PMID 34405320)
- [the compound co-treated with Folic Acid] results in decreased expression of H2BC11 mRNA (PMID 23378141)
- [the compound co-treated with Folic Acid] results in decreased expression of H2BC12 mRNA (PMID 23378141)
- [the compound co-treated with Folic Acid] results in decreased expression of H2BC14 mRNA (PMID 23378141)
- [the compound co-treated with Folic Acid] results in decreased expression of H3C10 mRNA (PMID 23378141)
- [the compound co-treated with Folic Acid] results in decreased expression of H3C12 mRNA (PMID 23378141)
- Acetaldehyde inhibits the reaction [the compound results in decreased expression of HAMP mRNA] (PMID 16737972)
- Fomepizole inhibits the reaction [the compound results in decreased expression of HAMP mRNA] (PMID 16737972)
- [[Gasoline co-treated with the compound] results in increased abundance of [Particulate Matter co-treated with Polycyclic Aromatic Hydrocarbons]] which results in increased expression of HAS3 mRNA (PMID 29432896)
- [[Gasoline co-treated with the compound] results in increased abundance of [Particulate Matter co-treated with Polycyclic Aromatic Hydrocarbons]] which results in increased expression of HAX1 mRNA (PMID 29432896)
- [[Gasoline co-treated with the compound] results in increased abundance of [Particulate Matter co-treated with Polycyclic Aromatic Hydrocarbons]] which results in increased expression of HBEGF mRNA (PMID 29432896)
- HBEGF protein inhibits the reaction [the compound results in decreased expression of POU5F1 protein] (PMID 19919524)
- Acetylcysteine inhibits the reaction [the compound results in increased expression of HECTD4 mRNA] (PMID 35713687)
- HECTD4 gene SNP affects the susceptibility to the compound (PMID 35713687)
- HECTD4 protein promotes the reaction [the compound results in decreased expression of HMOX1 mRNA] (PMID 35713687)
- HECTD4 protein promotes the reaction [the compound results in increased expression of LPIN1 mRNA] (PMID 35713687)
- HECTD4 protein promotes the reaction [the compound results in increased expression of NR1H3 mRNA] (PMID 35713687)
- 5,7-dihydroxy-6-methoxy-2-phenylchromen-4-one inhibits the reaction [the compound results in increased expression of and affects the localization of HIF1A protein] (PMID 29476730)
- the compound results in increased expression of and affects the localization of HIF1A protein (PMID 29476730)
- HIF1A protein inhibits the reaction [5,7-dihydroxy-6-methoxy-2-phenylchromen-4-one inhibits the reaction [the compound results in decreased expression of PPARA protein]] (PMID 29476730)
- HIF1A protein inhibits the reaction [5,7-dihydroxy-6-methoxy-2-phenylchromen-4-one inhibits the reaction [the compound results in increased expression of SCD protein]] (PMID 29476730)
- HIF1A protein inhibits the reaction [5,7-dihydroxy-6-methoxy-2-phenylchromen-4-one inhibits the reaction [the compound results in increased expression of SREBF1 protein]] (PMID 29476730)
- [the compound co-treated with Folic Acid] results in increased expression of HILPDA mRNA (PMID 23378141)
- [the compound co-treated with Folic Acid] results in increased expression of HIVEP2 mRNA (PMID 23378141)
- NFATC4 protein affects the reaction [the compound results in increased expression of HMGA1 mRNA] (PMID 34192554)
- NFATC4 protein affects the reaction [the compound results in increased expression of HMGA1 protein] (PMID 34192554)
- pterostilbene inhibits the reaction [the compound results in increased expression of and results in increased secretion of HMGA1 protein] (PMID 34474091)
- pterostilbene inhibits the reaction [the compound results in increased expression of HMGA1 protein] (PMID 34405320)
- SESN2 protein promotes the reaction [pterostilbene inhibits the reaction [the compound results in decreased expression of HMGA1 protein]] (PMID 34405320)
- acetovanillone inhibits the reaction [the compound results in increased secretion of HMGB1 protein] (PMID 26079697)
- Acetylcysteine inhibits the reaction [the compound results in increased secretion of HMGB1 protein] (PMID 26079697)
- the compound results in increased expression of and results in increased secretion of HMGB1 protein (PMID 26079697, 34474091)
- Gallic Acid inhibits the reaction [the compound results in increased secretion of HMGB1 protein] (PMID 30853489)
- NFATC4 protein inhibits the reaction [pterostilbene inhibits the reaction [the compound results in increased secretion of HMGB1 protein]] (PMID 34474091)
- NFE2L2 protein affects the reaction [Gallic Acid inhibits the reaction [the compound results in increased secretion of HMGB1 protein]] (PMID 30853489)
- NFE2L2 protein inhibits the reaction [the compound results in increased secretion of HMGB1 protein] (PMID 30853489)
- tyrosyl-valyl-alanyl-aspartic acid fluoromethyl ketone analog inhibits the reaction [the compound results in increased secretion of HMGB1 protein] (PMID 26079697)
- [[Gasoline co-treated with the compound] results in increased abundance of [Particulate Matter co-treated with Polycyclic Aromatic Hydrocarbons]] which results in decreased expression of HMGCR mRNA (PMID 29432896)
- [[Gasoline co-treated with the compound] results in increased abundance of [Particulate Matter co-treated with Polycyclic Aromatic Hydrocarbons]] which results in decreased expression of HMGCS1 mRNA (PMID 29432896)
- 2-(2-amino-3-methoxyphenyl)-4H-1-benzopyran-4-one inhibits the reaction [Quercetin promotes the reaction [the compound results in increased activity of HMOX1 protein]] (PMID 17433488)
- 2-(2-amino-3-methoxyphenyl)-4H-1-benzopyran-4-one promotes the reaction [SB 203580 inhibits the reaction [Quercetin promotes the reaction [the compound results in increased activity of HMOX1 protein]]] (PMID 17433488)
- [cobaltiprotoporphyrin results in increased expression of HMOX1 protein] inhibits the reaction [the compound results in decreased abundance of Glutathione] (PMID 15602829)
- [cobaltiprotoporphyrin results in increased expression of HMOX1 protein] inhibits the reaction [the compound results in increased abundance of Malondialdehyde] (PMID 15602829)
- [cobaltiprotoporphyrin results in increased expression of HMOX1 protein] which results in decreased susceptibility to the compound (PMID 15602829)
- [the compound co-treated with Benzo(a)pyrene] results in increased expression of HMOX1 mRNA (PMID 35412187)
- [the compound results in increased expression of HMOX1 protein] which results in increased abundance of Bilirubin (PMID 15602829)
- [the compound results in increased expression of HMOX1 protein] which results in increased abundance of Iron (PMID 15602829)
- lucidone inhibits the reaction [the compound results in decreased expression of HMOX1 mRNA] (PMID 22484158)
- lucidone inhibits the reaction [the compound results in decreased expression of HMOX1 protein] (PMID 22484158)
- pterostilbene inhibits the reaction [the compound results in decreased expression of HMOX1 protein] (PMID 34474091)
- Quercetin promotes the reaction [the compound results in increased activity of HMOX1 protein] (PMID 17433488)
- RIPK3 protein inhibits the reaction [pterostilbene inhibits the reaction [the compound results in decreased expression of HMOX1 protein]] (PMID 34474091)
- SB 203580 inhibits the reaction [Quercetin promotes the reaction [the compound results in increased activity of HMOX1 protein]] (PMID 17433488)
- SB 203580 promotes the reaction [2-(2-amino-3-methoxyphenyl)-4H-1-benzopyran-4-one inhibits the reaction [Quercetin promotes the reaction [the compound results in increased activity of HMOX1 protein]]] (PMID 17433488)
- zinc protoporphyrin inhibits the reaction [[cobaltiprotoporphyrin results in increased expression of HMOX1 protein] inhibits the reaction [the compound results in decreased abundance of Glutathione]] (PMID 15602829)
- zinc protoporphyrin inhibits the reaction [[cobaltiprotoporphyrin results in increased expression of HMOX1 protein] inhibits the reaction [the compound results in increased abundance of Malondialdehyde]] (PMID 15602829)
- zinc protoporphyrin inhibits the reaction [[cobaltiprotoporphyrin results in increased expression of HMOX1 protein] which results in decreased susceptibility to the compound] (PMID 15602829)
- salvianolic acid B inhibits the reaction [the compound results in decreased expression of HNF1A protein] (PMID 27989594)
- [[Gasoline co-treated with the compound] results in increased abundance of [Particulate Matter co-treated with Polycyclic Aromatic Hydrocarbons]] which results in increased expression of HNRNPA3 mRNA (PMID 29432896)
- [[Gasoline co-treated with the compound] results in increased abundance of [Particulate Matter co-treated with Polycyclic Aromatic Hydrocarbons]] which results in decreased expression of HNRNPK mRNA (PMID 29432896)
- [[Gasoline co-treated with the compound] results in increased abundance of [Particulate Matter co-treated with Polycyclic Aromatic Hydrocarbons]] which results in increased expression of HSBP1L1 mRNA (PMID 29432896)
- Colforsin inhibits the reaction [the compound results in decreased expression of HSD11B2 mRNA] (PMID 29802914)
- Colforsin inhibits the reaction [the compound results in decreased expression of HSD11B2 protein] (PMID 29802914)
- the compound inhibits the reaction [Colforsin results in increased expression of HSD11B2 mRNA] (PMID 29802914)
- the compound inhibits the reaction [Colforsin results in increased expression of HSD11B2 protein] (PMID 29802914)
- [[Gasoline co-treated with the compound] results in increased abundance of [Particulate Matter co-treated with Polycyclic Aromatic Hydrocarbons]] which results in decreased expression of HSPA1B mRNA (PMID 29432896)
- [the compound co-treated with Folic Acid] results in increased expression of HSPA4L mRNA (PMID 23378141)
- Resveratrol inhibits the reaction [the compound results in increased expression of HSPA5 protein] (PMID 24224909)
- Silymarin inhibits the reaction [the compound results in increased expression of HSPA8 protein] (PMID 19778255)
- [the compound co-treated with Folic Acid] results in increased expression of HTR1D mRNA (PMID 23378141)
- the compound promotes the reaction [Serotonin binds to and results in increased activity of [HTR3A protein binds to HTR3A protein]] (PMID 17360702)
- the compound promotes the reaction [Serotonin binds to and results in increased activity of [HTR3A protein binds to HTR3B protein]] (PMID 17360702)
- [[Gasoline co-treated with the compound] results in increased abundance of [Particulate Matter co-treated with Polycyclic Aromatic Hydrocarbons]] which results in increased expression of ID1 mRNA (PMID 29432896)
- [the compound co-treated with Folic Acid] results in decreased expression of ID3 mRNA (PMID 23378141)
- [[Gasoline co-treated with the compound] results in increased abundance of [Particulate Matter co-treated with Polycyclic Aromatic Hydrocarbons]] which results in increased expression of ID3 mRNA (PMID 29432896)
- [[Gasoline co-treated with the compound] results in increased abundance of [Particulate Matter co-treated with Polycyclic Aromatic Hydrocarbons]] which results in increased expression of IDH2 mRNA (PMID 29432896)
- [[Gasoline co-treated with the compound] results in increased abundance of [Particulate Matter co-treated with Polycyclic Aromatic Hydrocarbons]] which results in decreased expression of IDS mRNA (PMID 29432896)
- [[Gasoline co-treated with the compound] results in increased abundance of [Particulate Matter co-treated with Polycyclic Aromatic Hydrocarbons]] which results in increased expression of IER3 mRNA (PMID 29432896)
- isosakuranetin inhibits the reaction [the compound results in increased secretion of IFNG protein] (PMID 28013186)
- poncirin inhibits the reaction [the compound results in increased secretion of IFNG protein] (PMID 28013186)
- pterostilbene inhibits the reaction [the compound results in increased expression of IFNG protein] (PMID 34474091)
- [the compound co-treated with sodium arsenite] results in increased expression of IGF1 mRNA (PMID 18182400)
- the compound inhibits the reaction [IGF1 protein results in increased activity of MTR protein] (PMID 14745455)
- IGF1 protein inhibits the reaction [the compound results in decreased expression of LDLR mRNA] (PMID 31226463)
- IGF1 protein inhibits the reaction [the compound results in decreased expression of LDLR protein] (PMID 31226463)
- IGF1 protein inhibits the reaction [the compound results in decreased expression of MKI67 protein] (PMID 31226463)
- IGF1 protein inhibits the reaction [the compound results in decreased expression of SCARB1 mRNA] (PMID 31226463)
- IGF1 protein inhibits the reaction [the compound results in decreased expression of SCARB1 protein] (PMID 31226463)
- [the compound co-treated with Folic Acid] results in increased expression of IGFBP5 mRNA (PMID 23378141)
- [[Gasoline co-treated with the compound] results in increased abundance of [Particulate Matter co-treated with Polycyclic Aromatic Hydrocarbons]] which results in increased expression of IGFBP7 mRNA (PMID 29432896)
- [[Gasoline co-treated with the compound] results in increased abundance of [Particulate Matter co-treated with Polycyclic Aromatic Hydrocarbons]] which results in increased expression of IGHV1OR21-1 mRNA (PMID 29432896)

Compound: Ethanol (MeSH D000431)
